MNXR129445: amidase

Reaction: Isonicotinoylhydroxamic acid + NH4(+) = pyridine-4-carboxamide + hydroxylamine
Not balanced or not checked.
Compounds:
- Isonicotinoylhydroxamic acid (MNXM168029; sabiorkM:24981)
- NH4(+) (MNXM729302; chebi:28938), H4N, charge 1, SMILES [H][N+]([H])([H])[H]
- pyridine-4-carboxamide (MNXM58056; chebi:6031), C6H6N2O, charge 0, SMILES NC(=O)C1=CC=NC=C1
- hydroxylamine (MNXM730229; chebi:15429), H3NO, charge 0, SMILES [H]ON([H])[H]
EC numbers: 3.5.1.4 (amidase)

The same reaction in each source database:
- SABIO-RK 10105: Hydroxylamine + Isonicotinamide = NH3 + Isonicotinoylhydroxamic acid
